Functional roles, each with the reactions it catalyses.

Adenosylhomocysteinase (EC 3.3.1.1)
  rxn00141: H2O + S-Adenosyl-homocysteine <=> Homocysteine + Adenosine
Homocysteine S-methyltransferase (EC 2.1.1.10)
  rxn00452: S-Adenosyl-L-methionine + Homocysteine <=> S-Adenosyl-homocysteine + L-Methionine + H+
  rxn08703: Homocysteine + S-Methyl-L-methionine <=> 2 L-Methionine + H+
Archaeal S-adenosylmethionine synthetase (EC 2.5.1.6)
  rxn00126: H2O + ATP + L-Methionine => Phosphate + PPi + S-Adenosyl-L-methionine
S-adenosylmethionine synthetase (EC 2.5.1.6)
  rxn00126: H2O + ATP + L-Methionine => Phosphate + PPi + S-Adenosyl-L-methionine
S-adenosylhomocysteine nucleosidase (EC 3.2.2.9)
  rxn00143: H2O + S-Adenosyl-homocysteine <=> Adenine + S-Ribosylhomocysteine
  rxn01021: H2O + 5-Methylthioadenosine <=> Adenine + 5-Methylthio-D-ribose
S-ribosylhomocysteine lyase (EC 4.4.1.21)
  rxn05958: S-Ribosylhomocysteine => Homocysteine + 4-5-dihydroxy-2-3-pentanedione
5-methyltetrahydrofolate--homocysteine methyltransferase (EC 2.1.1.13)
  rxn00693: Homocysteine + 5-Methyltetrahydrofolate => L-Methionine + Tetrahydrofolate
Methionine synthase activation domain (EC 2.1.1.13)
  rxn00693: Homocysteine + 5-Methyltetrahydrofolate => L-Methionine + Tetrahydrofolate
Methionine ABC transporter permease protein
  rxn05183: H2O [inside] + ATP [inside] + D-Methionine [outside] => ADP [inside] + Phosphate [inside] + H+ [inside] + D-Methionine [inside]
  rxn05219: H2O [inside] + ATP [inside] + L-Methionine [outside] => ADP [inside] + Phosphate [inside] + L-Methionine [inside] + H+ [inside]
  rxn05613: H2O [inside] + ATP [inside] + L-Methionine S-oxide [outside] => ADP [inside] + Phosphate [inside] + H+ [inside] + L-Methionine S-oxide [inside]
  rxn05614: H2O [inside] + ATP [inside] + L-methionine R-oxide [outside] => ADP [inside] + Phosphate [inside] + H+ [inside] + L-methionine R-oxide [inside]
Methionine ABC transporter substrate-binding protein
  rxn05183: H2O [inside] + ATP [inside] + D-Methionine [outside] => ADP [inside] + Phosphate [inside] + H+ [inside] + D-Methionine [inside]
  rxn05219: H2O [inside] + ATP [inside] + L-Methionine [outside] => ADP [inside] + Phosphate [inside] + L-Methionine [inside] + H+ [inside]
  rxn05613: H2O [inside] + ATP [inside] + L-Methionine S-oxide [outside] => ADP [inside] + Phosphate [inside] + H+ [inside] + L-Methionine S-oxide [inside]
  rxn05614: H2O [inside] + ATP [inside] + L-methionine R-oxide [outside] => ADP [inside] + Phosphate [inside] + H+ [inside] + L-methionine R-oxide [inside]
RTX toxin transporter, ATP-binding protein
  rxn05183: H2O [inside] + ATP [inside] + D-Methionine [outside] => ADP [inside] + Phosphate [inside] + H+ [inside] + D-Methionine [inside]
  rxn05219: H2O [inside] + ATP [inside] + L-Methionine [outside] => ADP [inside] + Phosphate [inside] + L-Methionine [inside] + H+ [inside]
  rxn05613: H2O [inside] + ATP [inside] + L-Methionine S-oxide [outside] => ADP [inside] + Phosphate [inside] + H+ [inside] + L-Methionine S-oxide [inside]
  rxn05614: H2O [inside] + ATP [inside] + L-methionine R-oxide [outside] => ADP [inside] + Phosphate [inside] + H+ [inside] + L-methionine R-oxide [inside]
Serine acetyltransferase (EC 2.3.1.30)
  rxn00423: Acetyl-CoA + L-Serine <=> CoA + O-Acetyl-L-serine
Cysteine synthase (EC 2.5.1.47)
  rxn00649: H2S + O-Acetyl-L-serine => Acetate + L-Cysteine
  rxn05733: H2S2O3 + O-Acetyl-L-serine + trdrd <=> Acetate + H+ + Sulfite + L-Cysteine + trdox
Cystathionine beta-lyase (EC 4.4.1.8)
  rxn00566: H2O + L-Cysteine <=> NH3 + Pyruvate + H+ + H2S
  rxn00950: H2O + Cystathionine <=> NH3 + Pyruvate + Homocysteine
Cystathionine gamma-lyase (EC 4.4.1.1)
  rxn00566: H2O + L-Cysteine <=> NH3 + Pyruvate + H+ + H2S
  rxn00742: H2O + Cystathionine <=> NH3 + L-Cysteine + 2-Oxobutyrate
O-acetylhomoserine sulfhydrylase (EC 2.5.1.49)
  rxn00952: H2S + O-Acetyl-L-homoserine => Acetate + Homocysteine
  rxn06078: H2S2O3 + O-Acetyl-L-homoserine + trdrd <=> Acetate + H+ + Sulfite + Homocysteine + trdox
Cystathionine beta-synthase (EC 4.2.1.22)
  rxn00953: L-Serine + Homocysteine <=> H2O + Cystathionine
Cystathionine gamma-synthase (EC 2.5.1.48)
  rxn00740: H2O + O-Succinyl-L-homoserine => NH3 + Succinate + H+ + 2-Oxobutyrate
  rxn01816: L-Cysteine + O-Succinyl-L-homoserine => Succinate + H+ + Cystathionine
  rxn02302: L-Cysteine + O-Acetyl-L-homoserine => Acetate + H+ + Cystathionine
Cystathionine beta-lyase, type II (EC 4.4.1.8)
  rxn00950: H2O + Cystathionine <=> NH3 + Pyruvate + Homocysteine
Betaine--homocysteine S-methyltransferase (EC 2.1.1.5)
  rxn02028: Homocysteine + BET => L-Methionine + Dimethylglycine
5,10-methylenetetrahydrofolate reductase (EC 1.5.1.20)
  rxn00910: NADP + 5-Methyltetrahydrofolate <=> NADPH + H+ + 5-10-Methylenetetrahydrofolate
  rxn04954: NAD + 5-Methyltetrahydrofolate <=> NADH + H+ + 5-10-Methylenetetrahydrofolate
Homoserine kinase (EC 2.7.1.39)
  rxn01300: ATP + L-Homoserine <=> ADP + H+ + O-Phospho-L-homoserine
Homoserine dehydrogenase (EC 1.1.1.3)
  rxn01301: NAD + L-Homoserine <=> NADH + H+ + L-Aspartate4-semialdehyde
  rxn01302: NADP + L-Homoserine <=> NADPH + H+ + L-Aspartate4-semialdehyde
Homoserine O-acetyltransferase (EC 2.3.1.31)
  rxn01303: Acetyl-CoA + L-Homoserine => CoA + O-Acetyl-L-homoserine
Homoserine O-succinyltransferase (EC 2.3.1.46)
  rxn01304: Succinyl-CoA + L-Homoserine => CoA + O-Succinyl-L-homoserine
SAM-dependent methlytransferase UbiG
  rxn06799: S-Adenosyl-L-methionine + DNA cytosine <=> S-Adenosyl-homocysteine + H+ + DNA 5-methylcytosine
SAM-dependent methlytransferase YrrT
  rxn06799: S-Adenosyl-L-methionine + DNA cytosine <=> S-Adenosyl-homocysteine + H+ + DNA 5-methylcytosine
5-methyltetrahydropteroyltriglutamate--homocysteine methyltransferase (EC 2.1.1.14)
  rxn03052: Homocysteine + 5-Methyltetrahydropteroyltri-L-glutamate => L-Methionine + Tetrahydropteroyltri-L-glutamate
  rxn11944: S-Adenosyl-homocysteine + H+ + 5-Methyltetrahydropteroyltri-L-glutamate => S-Adenosyl-L-methionine + Tetrahydropteroyltri-L-glutamate
O-succinylhomoserine sulfhydrylase (EC 4.2.99.9)
  rxn05957: H2S + O-Succinyl-L-homoserine => Succinate + Homocysteine

Name of this SEED subsystem: Methionine Biosynthesis
Class: Amino Acids and Derivatives > Lysine, threonine, methionine, and cysteine